Candidate Homo sapiens genes, from OCR of the figure and alias matching: SCAP, APOE, ABCA1, GSK3B, LRP1, CYP46A1, TREM2, APP, BACE1

Caption: Overview of the main pathways involved in cholesterol transport involved in Alzheimer’s Disease. Although not directly illustrated, SREBP2 is activated by GSK3B through the Akt pathway. De novo synthesis is indicated by Pathway 1, where SREBP2 and SCAP bind to each other and transport cholesterol from the ER to the Golgi apparatus. The SREBP2/SCAP complex activates SREBP2, which is involved in cholesterol synthesis in Pathway 2. Through Pathway 3, ABCA1 transports cholesterol to ApoE, which then transports the cholesterol to LRP1 to become synthesized in the neuron by Pathway 4. Pathways 5 and 6 demonstrate CYP46A1 converting excess cholesterol into 24S-OHC and then being exported from the neuron, which then crosses the Blood Brain Barrier through Pathway 7. Through Pathway 8, BACE1 cleaves APP to produce amyloid-beta plaques. When cholesterol is transported to the microglia via Pathway 9, TREM2 aids in cholesterol efflux out of the brain
Paper: Investigation of Potential Drug Targets for Cholesterol Regulation to Treat Alzheimer’s Disease. Marina Passero, et al. Int J Environ Res Public Health. 2023 Jul;20(13). PMC10341567, F1
Pathway figure: Main pathways involved in cholesterol transport involved in Alzheimer’s Disease
